# [histone H3]-N6,N6-dimethyl-lysine9 N-methyltransferase
KEGG ortholog K11421
Symbol: SETDB1
EC: 2.1.1.366

[Reactions catalysed]
  S-Adenosyl-L-methionine + Protein N6,N6-dimethyl-L-lysine <=> S-Adenosyl-L-homocysteine + Protein N6,N6,N6-trimethyl-L-lysine (R04867)

[Pathways]
  Lysine degradation (map00310)
  Metabolic pathways (map01100)
  Signaling pathways regulating pluripotency of stem cells (map04550)

[Functional classification]
  KEGG Orthology (KO) > Brite Hierarchies > Protein families: genetic information processing > Chromosome and associated proteins
  Enzymes > 2. Transferases > 2.1  Transferring one-carbon groups > 2.1.1  Methyltransferases > 2.1.1.366  [histone H3]-N6,N6-dimethyl-lysine9 N-methyltransferase
  Chromosome and associated proteins > Eukaryotic type > Histone modification proteins > HMTs (histone methyltransferases) > HKMTs (histone lysine methyltransferases)
  Chromosome and associated proteins > Eukaryotic type > Heterochromatin formation proteins > Other heterochromatin formation proteins

[Genes in model organisms]
  Homo sapiens (human): SETDB2, SETDB1
  Mus musculus (house mouse): Setdb1
  Drosophila melanogaster (fruit fly): egg
  Caenorhabditis elegans (nematode): met-2
  Rattus norvegicus (rat): Setdb1
  Danio rerio (zebrafish): setdb1a, setdb1b

[Cross-references]
  GO: 0046974

[References]
  Takada I et al. A histone lysine methyltransferase activated by non-canonical Wnt signalling suppresses PPAR-gamma transactivation. Nat Cell Biol 9:1273-85 (2007) doi:10.1038/ncb1647
  Yang L et al. Molecular cloning of ESET, a novel histone H3-specific methyltransferase that interacts with ERG transcription factor. Oncogene 21:148-52 (2002) doi:10.1038/sj.onc.1204998
